Organism: Mesomycoplasma hyopneumoniae (strain 7448) (Mycoplasma hyopneumoniae)

Sub-pathway: acetyl-CoA from myo-inositol
Step 5 of 7: 5-dehydro-2-deoxygluconokinase, gene iolC (MHP7448_0226), UniProt Q4A8D9, EC 2.7.1.92
  5-dehydro-2-deoxy-D-gluconate + ATP = 6-phospho-5-dehydro-2-deoxy-D-gluconate + ADP + H(+) [RHEA:13497]
  Evidence for the pathway: by sequence model

Pathway: myo-inositol degradation into acetyl-CoA (polyol metabolism) in Mesomycoplasma hyopneumoniae (strain 7448) (Mycoplasma hyopneumoniae).
